MNXR155346: Coproporphyrinogen III oxidase

Reaction: FADH2 (MNXM1105762) + coproporphyrin III (MNXM164684) = FAD (MNXM1364149) + coproporphyrinogen III (MNXM735625)
Not balanced or not checked.
Compounds:
- FADH2 (MNXM1105762; chebi:58307), C27H33N9O15P2, charge -2, SMILES CC1=CC2=C(C=C1C)N(C[C@H](O)[C@H](O)[C@H](O)COP(=O)([O-])OP(=O)([O-])OC[C@H]1O[C@@H](N3C=NC4=C3N=CN=C4N)[C@H](O)[C@@H]1O)C1=C(N2)C(=O)NC(=O)N1
- coproporphyrin III (MNXM164684; chebi:131725), C36H34N4O8, charge -4, SMILES CC1=C2/C=C3\N=C(/C=C4\N/C(=C\C5=N/C(=C\C(=C1CCC(=O)[O-])N2)C(C)=C5CCC(=O)[O-])C(C)=C4CCC(=O)[O-])C(CCC(=O)[O-])=C3C
- FAD (MNXM1364149; chebi:57692), C27H33N9O15P2, charge 0, SMILES CC1=CC2=C(C=C1C)N(C[C@H](O)[C@H](O)[C@H](O)COP(=O)(O)OP(=O)(O)OC[C@H]1O[C@@H](N3C=NC4=C3N=CN=C4N)[C@H](O)[C@@H]1O)C1=NC(=O)NC(=O)C1=N2
- coproporphyrinogen III (MNXM735625; chebi:57309), C36H40N4O8, charge -4, SMILES CC1=C2CC3=C(C)C(CCC(=O)[O-])=C(CC4=C(CCC(=O)[O-])C(C)=C(CC5=C(CCC(=O)[O-])C(C)=C(CC(=C1CCC(=O)[O-])N2)N5)N4)N3

The same reaction in each source database:
- BiGG CPP3O1 (Coproporphyrinogen III oxidase): Flavin adenine dinucleotide reduced + Coproporphyrin III = Coproporphyrinogen III + Flavin adenine dinucleotide oxidized
